unm_tv49a (ZFIN:ZDB-GENE-070117-412)
Organism: Danio rerio
Type: Gene Ontology causal activity model

Annotated activities:
- ZDB-GENE-070117-412 acts causally upstream of or within developmental pigmentation [mutant phenotype: PMID 9007256]